Curated model of A. baumannii ATCC 19606 (BioModels MODEL2406250008): URACIL transport
Organism: Acinetobacter baumannii ATCC 19606 = CIP 70.34 = JCM 6841
1 reaction and 1 gene.

1. Uracil:proton symporter (R00978)
   External Uracil [extracellular] + External H+ [extracellular] => Uracil [cytoplasm] + H+ [cytoplasm]
   Genes: PROKKA_03230